A biochemical reaction

[Equation]
Methanethiol + Coenzyme M <=> 2-(Methylthio)ethanesulfonate + Hydrogen sulfide

[Compounds]
* Hydrogen sulfide (C00283, H2S)
* Methanethiol (C00409, CH4S)
* Coenzyme M (C03576, C2H6O3S2)
* 2-(Methylthio)ethanesulfonate (C03920, C3H8O3S2)

[Substrate-product pairs]
* Coenzyme M / 2-(Methylthio)ethanesulfonate (RC00035)

[Pathways]
* Sulfur metabolism (map00920)
* Metabolic pathways (map01100)

The reaction described above: methanethiol:coenzyme M methyltransferase
KEGG reaction R09997

[Enzymes]
* methylated-thiol---coenzyme M methyltransferase (EC 2.1.1.251)

[Orthologs]
* methylthiol:coenzyme M methyltransferase (mtsA, K16954)
* methylated-thiol--corrinoid protein (mtsB, K16955)

[Comment]
* two-step reaction (see R10001+R10000)

[Cross-references]
* RHEA: 32670
